CA10 (Homo sapiens): relations recorded in HumanCyc
Pathway Commons derived these pairs by rule from the database's reactions. Any PMIDs belong to those reactions, and may not test the pair.

CA10 catalyses a step that follows the step catalysed by ALDH6A1 [PMID 10947204]; SLC4A10; SLC4A5 [PMID 11788353]; SLC4A8 [PMID 11133997].
CA10 catalyses a step that precedes the step catalysed by BST1; CD38 [PMID 8253715]; DNM1; DNM1L; DNM2; DNM3; ENPP1; ENPP3; ENTPD1 [PMID 8529670, 8955160]; ENTPD3; ENTPD8; GAPDH; GCH1 [PMID 2500984, 8068008]; GGCX [PMID 9845520, 12475254]; LCMT2; LSG1; MTG1; NOCT [PMID 31147539]; NTPCR [PMID 17291528]; PAICS [PMID 2253271].
CA10 controls consumption of hydrogencarbonate.
CA10 controls production of carbon dioxide; water.